Metoprolol Action Pathway (New) (SMP0126213)

Organism: Homo sapiens
Category: Drug Action

Proteins
Tropomyosin alpha-1 chain (TPM1, P09493); Tropomyosin beta chain (TPM2, P07951); Beta-1 adrenergic receptor (ADRB1, P08588); Ryanodine receptor 2 (RYR2, Q92736); cAMP-dependent protein kinase type I-alpha regulatory subunit (PRKAR1A, P10644); Sodium/calcium exchanger 1 (SLC8A1, P32418); Sarcoplasmic/endoplasmic reticulum calcium ATPase 2 (ATP2A2, P16615); cAMP-dependent protein kinase catalytic subunit alpha (PRKACA, P17612)

Compounds and other labels in the diagram
Activation; Adenosine diphosphate; Adenosine triphosphate; Calcium; Epinephrine; Metoprolol; Phosphate; Propranolol; Sodium; Troponin; Water

Description
Metoprolol is a non-selective beta blocker. It can be administered orally, where it passes through hepatic portal circulation, and enters the bloodstream and travels to act on cardiomyocytes. In bronchial and vascular smooth muscle, metoprolol can compete with epinephrine for beta-2 adrenergic receptors. By competing with catecholamines for adrenergic receptors, it inhibits sympathetic stimulation of the heart. The reduction of neurotransmitters binding to beta receptor proteins in the heart inhibits adenylate cyclase type 1. Because adenylate cyclase type 1 typically activates cAMP synthesis, which in turn activates PKA production, which then activates SRC and nitric oxide synthase, its inhibition causes the inhibition of cAMP, PKA, SRC and nitric oxide synthase signaling. Following this chain of reactions, we see that the inhibition of nitric oxide synthase reduces nitric oxide production outside the cell which results in vasoconstriction. On a different end of this reaction chain, the inhibition of SRC in essence causes the activation of Caspase 3 and Caspase 9. This Caspase cascade leads to cell apoptosis. The net result of all these reactions is a decreased sympathetic effect on cardiac cells, causing the heart rate to slow and arterial blood pressure to lower; thus, metoprolol administration and binding reduces resting heart rate, cardiac output, afterload, blood pressure and orthostatic hypotension. By prolonging diastolic time, it can prevent re-infarction. One potentially less than desirable effect of non-selective beta blockers like metoprolol is the bronchoconstrictive effect exerted by antagonizing beta-2 adrenergic receptors in the lungs. Clinically, it is used to increase atrioventricular block to treat supraventricular dysrhythmias. Metoprolol also reduce sympathetic activity and is used to treat hypertension, angina, migraine headaches, and hypertrophic subaortic stenosis. Some side effects of using metoprolol may include headaches, tiredness, dizziness, and nausea. It can be found under the brand names Kapspargo, Lopressor, Lopressor Hct, and Toprol.

References
PMID 29126136, PMID 19033265, PMID 225665, PMID 10441323, PMID 10441324, PMID 2844796, PMID 1374913, PMID 11241183, PMID 14702039, PMID 15046072, PMID 8809036